Pathway: 1,6-anhydro-N-acetylmuramate degradation
Organism: Salmonella gallinarum (strain 287/91 / NCTC 13346)

Class: Amino-sugar metabolism

Member: Anhydro-N-acetylmuramic acid kinase, gene anmK (SG1672), UniProt B5RAL3, EC 2.7.1.170
  1,6-anhydro-N-acetyl-beta-muramate + ATP + H2O = N-acetyl-D-muramate 6-phosphate + ADP + H(+) [RHEA:24952]
  Function: Catalyzes the specific phosphorylation of 1,6-anhydro-N-acetylmuramic acid (anhMurNAc) with the simultaneous cleavage of the 1,6-anhydro ring, generating MurNAc-6-P. Is required for the utilization of anhMurNAc either imported from the medium or derived from its own cell wall murein, and thus plays a role in cell wall recycling.
  Evidence for the pathway: by sequence model
Member: N-acetylmuramic acid 6-phosphate etherase, gene murQ (SG2608), UniProt B5RD39, EC 4.2.1.126
  N-acetyl-D-muramate 6-phosphate + H2O = N-acetyl-D-glucosamine 6-phosphate + (R)-lactate [RHEA:26410]
  Evidence for the pathway: by sequence model
